PDIA5 (Homo sapiens): relations recorded in Comparative Toxicogenomics Database
This database curates links between chemicals and genes. Its gene-to-gene pairs are inferred by rule, often only because both genes are linked to the same chemical, so the cited papers may not show a direct effect.

PDIA5 has its expression controlled by NOG [PMID 27188386]; TGFB1 [PMID 30165855].
PDIA5 is affected by (+)-catechin [PMID 24763279]; 17beta-estradiol [PMID 30165855]; 17beta-hydroxy-5alpha-androstan-3-one [PMID 29581250]; 2,4-dibromophenyl 2,4,6-tribromophenyl ether [PMID 31675489]; N(alpha)-methyl-L-tryptophan [PMID 31054353]; Rosiglitazone [PMID 25596134]; Zinc deficiency [PMID 22171008]; acrolein [PMID 32845096]; acrylamide [PMID 32763439]; adefovir pivoxil [PMID 25596134]; antimycin A [PMID 33512557]; aristolochic acid A [PMID 33212167]; atrazine [PMID 22378314]; benzo[a]pyrene [PMID 27901495]; bis(2-ethylhexyl) phthalate [PMID 31163220]; cadmium dichloride [PMID 25596134]; chloroacetaldehyde [PMID 25596134]; cidofovir anhydrous [PMID 25596134]; cisplatin [PMID 25596134, 27392435]; clodronic acid [PMID 25596134]; cobalt dichloride [PMID 19320972]; cyclosporin A [PMID 25596134]; cylindrospermopsin [PMID 27494769]; diazinon [PMID 22964155]; dioxygen [PMID 25596134].
PDIA5 is affected by dorsomorphin [PMID 27188386]; entinostat [PMID 26272509, 27188386]; genistein [PMID 20884965]; ifosfamide [PMID 25596134]; ivermectin [PMID 32959892]; lithium chloride [PMID 23527032]; menadione [PMID 20044591]; ozone [PMID 32845096]; panobinostat [PMID 26272509, 27188386]; paracetamol [PMID 21420995]; phenobarbital [PMID 19159669]; phenylmercury acetate [PMID 27188386]; thapsigargin [PMID 22378314, 29453283]; trichostatin A [PMID 24935251, 26272509, 27188386]; tunicamycin [PMID 22378314, 29453283]; valproic acid [PMID 19101580, 23179753, 24383497, 25979313, 26272509, 27188386 and 2 more].